UMP biosynthesis via salvage pathway in Mus musculus (Mouse)

Class: Pyrimidine metabolism

Sub-pathway: UMP from uridine
Step 1 of 1: Uridine-cytidine kinase 1, gene Uck1, UniProt P52623, EC 2.7.1.48
  uridine + ATP = UMP + ADP + H(+) [RHEA:16825] PMID:8951040
  cytidine + ATP = CMP + ADP + H(+) [RHEA:24674]
  Evidence for the pathway: experimental (PMID:8951040)
Step 1 of 1: Uridine-cytidine kinase 2, gene Uck2, UniProt Q99PM9, EC 2.7.1.48
  uridine + ATP = UMP + ADP + H(+) [RHEA:16825]
  cytidine + ATP = CMP + ADP + H(+) [RHEA:24674]
  Evidence for the pathway: by similarity
Step 1 of 1: Uridine-cytidine kinase-like 1, gene Uckl1, UniProt Q91YL3, EC 2.7.1.48
  uridine + ATP = UMP + ADP + H(+) [RHEA:16825]
  cytidine + ATP = CMP + ADP + H(+) [RHEA:24674]
  Location: Cytoplasm. Nucleus
  Evidence for the pathway: by similarity

Sub-pathway: uracil from uridine (phosphorylase route)
Step 1 of 1: Uridine phosphorylase 1, gene Upp1, UniProt P52624, EC 2.4.2.3
  uridine + phosphate => alpha-D-ribose 1-phosphate + uracil [RHEA:24388] PMID:12077348, PMID:15772079, PMID:7744869
  2'-deoxyuridine + phosphate => 2-deoxy-alpha-D-ribose 1-phosphate + uracil [RHEA:22824] PMID:7744869
  Regulation: Strongly inhibited by 2,2'-anhydro-5-ethyluridine, a competitive inhibitor.
  Evidence for the pathway: curator inference (PMID:7744869)
Step 1 of 1: Uridine phosphorylase 2, gene Upp2, UniProt Q8CGR7, EC 2.4.2.3
  uridine + phosphate => alpha-D-ribose 1-phosphate + uracil [RHEA:24388] PMID:14715930
  2'-deoxyuridine + phosphate => 2-deoxy-alpha-D-ribose 1-phosphate + uracil [RHEA:22824]
  Regulation: A conditional disulfide bridge can form within the protein that dislocates a critical phosphate-coordinating arginine Arg-100 away from the active site, disabling the enzyme.
  Function: Catalyzes the reversible phosphorylytic cleavage of uridine to uracil and ribose-1-phosphate which can then be utilized as carbon and energy sources or in the rescue of pyrimidine bases for nucleotide synthesis (PubMed:14715930). Shows broad substrate specificity and can also accept deoxyuridine and other analogous compounds (By similarity).
  Evidence for the pathway: experimental (PMID:14715930)
